# uncharacterized protein
KEGG ortholog K07120

Functional classification:
KEGG Orthology (KO) > Not Included in Pathway or Brite > Poorly characterized > Function unknown

Genes in model organisms:
Escherichia coli K-12 MG1655: abrB
Bacillus subtilis subsp. subtilis 168: yhjN
Pseudomonas aeruginosa PAO1: PA0751

Cross-references:
COG: COG3180
